MGDG (cpd12371) in ModelSEED biochemistry

formula C11H16O10R2, charge 0, mass 310.0; SMILES *C(=O)OC[C@H](CO[C@@H]1O[C@H](CO)[C@H](O)[C@H](O)[C@H]1O)OC(*)=O

Synonyms: 1,2-Diacyl-3-beta-D-galactosyl-sn-glycerol; 1,2-diacyl-3-b-D-galactosyl-sn-glycerol; 1,2-diacyl-3-beta-D-galactosyl-sn-glycerol; 3-(beta-D-Galactosyl)-1,2-diacyl-sn-glycerol; 3-beta-D-Galactosyl-1,2-diacylglycerol; D-Galactosyldiacylglycerol; Galbeta1->3acyl2Gro; Monogalactosyl-diacylglycerol

KEGG C03692; ChEBI 90477

Formed in:
- UDP-galactose + 1,2-Diacyl-sn-glycerol <=> UDP + H+ + MGDG (rxn06220, EC 2.4.1.46)
- H2O + DGDG <=> Galactose + MGDG (rxn06701, EC 3.2.1.22)
- Galbeta1->3acyl1Gro + Acyl-[acyl-carrier protein] <=> ACP + MGDG (rxn06703, EC 2.3.1.141)
- H2O + DGDG <=> Galactose + MGDG (rxn11609, EC 3.2.1.22)
- H2O + 2,3-Di-O-acyl-1-O-(6-O-alpha-D-galactosyl-beta-D-galactosyl)-D- glycerol <=> beta D-Galactose + MGDG (rxn15468, EC 3.2.1.22)
- H2O + 2,3-Di-O-acyl-1-O-(6-O-alpha-D-galactosyl-beta-D-galactosyl)-D- glycerol <=> alpha-D-Galactose + MGDG (rxn15469, EC 3.2.1.22)
- Galactosylglycerol + 2 Fatty acid <=> 2 H2O + MGDG (rxn15470, EC 3.1.1.26)
- H2O + UDP-galactose + Glycerol-3-phosphate + 2 d <=> Phosphate + 2 CoA + MGDG + Uracil Diphosphate (rxn33922, EC 2.3.1.15, 2.3.1.51)
- UDP-galactose + 1,2-Diacyl-sn-glycerol <=> UDP + H+ + MGDG (rxn39355)
- H2O + 2,3-Di-O-acyl-1-O-(6-O-alpha-D-galactosyl-beta-D-galactosyl)-D- glycerol <=> Galactose + MGDG (rxn39463)
Consumed in:
- 2 H2O + MGDG <=> 2 Carboxylic acid + Galactosylglycerol (rxn06387, EC 3.1.1.26)
- CMP-N-acetylneuraminate + MGDG <=> CMP + H+ + 1,2-Diacyl-3-[3-(alpha-D-N-acetylneuraminyl)-beta-D-galactosyl]-sn- glycerol (rxn06388, EC 2.4.99.5)
- UDP-galactose + MGDG <=> UDP + H+ + DGDG (rxn06700, EC 2.4.1.241)
- 2 MGDG <=> 1,2-Diacyl-sn-glycerol + DGDG (rxn06702, EC 2.4.1.184)
- 2 MGDG <=> Galbeta1->3acyl1Gro + acyl1->6Galbeta1->3acyl2Gro (rxn06704, EC 2.3.1.134)
- UDP-galactose + MGDG <=> UDP + H+ + 2,3-Di-O-acyl-1-O-(6-O-alpha-D-galactosyl-beta-D-galactosyl)-D- glycerol (rxn39462)
- 2 MGDG <=> 2,3-Di-O-acyl-1-O-(6-O-alpha-D-galactosyl-beta-D-galactosyl)-D- glycerol + 1,2-Diacyl-sn-glycerol (rxn39464)
- H2O + MGDG <=> Carboxylic acid + long chain 2-acyl-3-O-beta-D-galactosyl-sn-glycerol (rxn52624)
- H2O + MGDG <=> Carboxylic acid + H+ + long chain acyl-3-O-beta-D-galactosyl-sn-glycerol (rxn52677)